glutaminyl-tRNA synthetase
KEGG ortholog K01886
Symbol: QARS, glnS
EC: 6.1.1.18

Reactions catalysed:
ATP + L-Glutamine + tRNA(Gln) <=> AMP + Diphosphate + Glutaminyl-tRNA (R03652)

Pathways:
Aminoacyl-tRNA biosynthesis (map00970)
Metabolic pathways (map01100)

Diseases:
Microcephaly syndrome (H02132)

Functional classification:
KEGG Orthology (KO) > Brite Hierarchies > Protein families: metabolism > Amino acid related enzymes
KEGG Orthology (KO) > Brite Hierarchies > Protein families: genetic information processing > Transfer RNA biogenesis
Enzymes > 6. Ligases > 6.1  Forming carbon-oxygen bonds > 6.1.1  Ligases forming aminoacyl-tRNA and related compounds > 6.1.1.18  glutamine---tRNA ligase
Amino acid related enzymes > Aminoacyl-tRNA synthetase > Class I (A)
Transfer RNA biogenesis > Eukaryotic type > Aminoacyl-tRNA synthetases (AARSs) > Multi-aminoacyl-tRNA synthetase complex (MSC)
Transfer RNA biogenesis > Prokaryotic type > Aminoacyl-tRNA synthetases (AARSs) > Other AARSs
Aminoacyl-tRNA synthetases [br01613.html] > Aminoacyl-tRNA synthetases in prokaryotes and eukaryotes

Genes in model organisms:
Homo sapiens (human): QARS1
Mus musculus (house mouse): Qars1
Drosophila melanogaster (fruit fly): GlnRS
Caenorhabditis elegans (nematode): qars-1
Saccharomyces cerevisiae (budding yeast): GLN4
Arabidopsis thaliana (thale cress): OVA9, AT5G19720
Escherichia coli K-12 MG1655: glnS
Rattus norvegicus (rat): Qars1
Danio rerio (zebrafish): qars1
Schizosaccharomyces pombe (fission yeast): qrs1
Oryza sativa japonica (Japanese rice): 4325653, 4337996
Pseudomonas aeruginosa PAO1: glnS

Cross-references:
COG: COG0008
GO: 0004819

References:
Park SG et al. Aminoacyl tRNA synthetases and their connections to disease. Proc Natl Acad Sci U S A 105:11043-9 (2008) doi:10.1073/pnas.0802862105
Zhang X et al. Mutations in QARS, encoding glutaminyl-tRNA synthetase, cause progressive microcephaly, cerebral-cerebellar atrophy, and intractable seizures. Am J Hum Genet 94:547-58 (2014) doi:10.1016/j.ajhg.2014.03.003
